Relations of Homo sapiens UTRN in PhosphoSitePlus, through Pathway Commons

UTRN has its phosphorylation controlled by MARK2 [PMID 19945424, 23312004].